MAT2A (Homo sapiens): relations recorded in PathBank
These relations were computed from reaction records, so a cited paper may support only one of the underlying steps.

MAT2A catalyses a step that follows the step catalysed by ACSS2; ATP5F1A; ATP5F1B; ATP5F1C; ATP5F1D; ATP5F1E; ATP5MC2; ATP5PB; BST1; DBH; ENPP1; ITPK1; MT-ATP6; NME6; NMNAT2; PIK3CA; PKLR; PRPS1L1; SLC27A5.
MAT2A catalyses a step that precedes the step catalysed by ACSS2; AS3MT [PMID 9175157, 10514445, 10644686, 12163696, 16407288]; ASMT [PMID 7989373, 8397829, 8574683, 9175157, 10514445, 10644686 and 2 more]; CARNMT1 [PMID 9175157, 10514445, 10644686, 12163696, 23705015, 24137022 and 1 more]; COMT [PMID 1847521, 6693904, 7057187, 7082642, 7703232, 8968737 and 10 more]; G6PC1; GAMT [PMID 2001229, 8651275, 9175157, 10514445, 10644686, 12163696]; HNMT [PMID 7943261, 8145732, 9175157, 10514445, 10644686, 11566133 and 2 more]; INMT [PMID 2897456, 3350800, 9175157, 10514445, 10552930, 10644686 and 1 more]; NMNAT2; NNMT [PMID 8182091, 8575745, 9175157, 10514445, 10644686, 12163696 and 3 more]; PNMT [PMID 3372503, 9175157, 10514445, 10644686, 11900856, 12163696 and 1 more]; PRMT3 [PMID 9175157, 9642256, 10514445, 10644686, 10899106, 12163696 and 2 more]; QPRT; TPMT [PMID 657528, 2585022, 2758725, 4304985, 7682415, 8316220 and 18 more]; TYMP.